MOCS2 (Homo sapiens): relations recorded in HumanCyc
Pathway Commons derived these pairs by rule from the database's reactions. Any PMIDs belong to those reactions, and may not test the pair.

MOCS2 catalyses a step that follows the step catalysed by MOCS1 [PMID 11891227, 12571226, 12732628, 15180982].
MOCS2 catalyses a step that precedes the step catalysed by GPHN [PMID 9990024, 11095995, 12571226, 12732628].
MOCS2 controls consumption of precursor Z(1-) [PMID 12732628].
MOCS2 controls production of molybdopterin(3-) [PMID 12732628].
MOCS2 has its state changed by MOCS3 [PMID 22453920].